MNXR205135: reaction in the MetaNetX namespace

Reaction: CDP-choline + 1,2-Diacylglycerol-Ld-Pc-Pool = CMP + Phosphatidylcholine + H(+)
Mass and charge balanced.
Compounds:
- CDP-choline (MNXM1103046; chebi:58779), C14H25N4O11P2, charge -1, SMILES C[N+](C)(C)CCOP(=O)([O-])OP(=O)([O-])OC[C@H]1O[C@@H](N2C=CC(N)=NC2=O)[C@H](O)[C@@H]1O
- 1,2-Diacylglycerol-Ld-Pc-Pool (MNXM1563667; vmhM:HC02056), C5H6O5*2, charge 0, SMILES [*]C(=O)OC[C@H](CO)OC([*])=O
- CMP (MNXM1103302; chebi:60377), C9H12N3O8P, charge -2, SMILES NC1=NC(=O)N([C@@H]2O[C@H](COP(=O)([O-])[O-])[C@@H](O)[C@H]2O)C=C1
- Phosphatidylcholine (MNXM1564056; vmhM:pchol_hs), C10H18NO8P*2, charge 0, SMILES [*]C(=O)OCC(COP(=O)([O-])OCC[N+](C)(C)C)OC([*])=O
- H(+) (MNXM1; mnx:PROTON), H, charge 1, SMILES [H+]

The same reaction in each source database:
- VMH HMR_0625: CDPcholine + 1,2-Diacylglycerol-Ld-Pc-Pool => h + CMP + Phosphatidylcholine
